Caption: Figure 1. Schematic overview of the secretory pathway in yeast. Proteins targeted for secretion enter the endoplasmic reticulum (ER). If they fold correctly they can enter the secretory pathway, whereas misfolded protein cause ER stress leading to the activation of the unfolded protein response (UPR) that results in activation of a very large number of cellular processes, including activation of chaperones and foldases (like BIP and PDI) that assist with refolding. UPR is also upregulating ER-associated degradation (ERAD) where the unfolded proteins are exported from the ER, ubiquitinated and hereby targeted for degradation by the proteasome (ubiquitin-proteasome system, UPS). Correctly folded proteins can be exported to the Golgi for further processing (including additional glycosylation). The COPI- and COPII-complexes facilitate the ER-Golgi transfer, and from the Golgi the protein may be secreted via the endosome or be targeted to the vacuole for storage and/or degradation. Different colors represent different types of vesicular compartments of the secretory pathway.
Paper: Production of biopharmaceutical proteins by yeast. Jens Nielsen. Bioengineered. 2013 Jul 1;4(4):207-211. PMC3728191, F1
Pathway figure: Production of biopharmaceutical proteins by yeast
